Reaction: hexadecanoyl-CoA (MNXM1106160) + sn-glycerol 3-phosphate (MNXM66) = Alpha hs 16 0 (MNXM146361) + CoA (MNXM727276)
Not balanced or not checked.

The same reaction in each source database:
- BiGG: Coenzyme A + Alpha hs 16 0[c] = Glycerol 3-phosphate + Palmitoyl-CoA (n-C16:0CoA)

Names: GPAM hs 16 0

Source identifiers: BiGG GPAM_hs_16_0
MetaNetX MNXR100401
